Protein: HNF4A (hepatocyte nuclear factor 4 alpha)
Species: Homo sapiens
Database: PhosphoSitePlus regulatory sites
Protein type: DNA-binding; Nuclear receptor; Transcription factor
UniProt: P41235

Modified sites with a known effect (11):
- K106 acetylation: SRQCVVDkDKRNQCR | domain zf-C4 | function: molecular association, regulation; intracellular localization; protein conformation | process: transcription, induced | protein binding: Exportin-1 (disrupted); CBP (induced) | other binding: DNA (induced) | PMID 10882110
- K108 acetylation: QCVVDKDkRNQCRYC | domain zf-C4 | function: molecular association, regulation; intracellular localization; protein conformation | process: transcription, induced | protein binding: Exportin-1 (disrupted); CBP (induced) | other binding: DNA (induced) | PMID 10882110
- K126 acetylation: KCFRAGMkKEAVQNE | domain zf-C4 | function: molecular association, regulation; intracellular localization; protein conformation | process: transcription, induced | protein binding: Exportin-1 (disrupted); CBP (induced) | other binding: DNA (induced) | PMID 10882110
- K127 acetylation: CFRAGMKkEAVQNER | domain zf-C4 | function: molecular association, regulation; intracellular localization; protein conformation | process: transcription, induced | protein binding: Exportin-1 (disrupted); CBP (induced) | other binding: DNA (induced) | PMID 10882110
- S142 phosphorylation: DRISTRRsSYEDSSL | function: molecular association, regulation | process: transcription, inhibited; signaling pathway regulation | other binding: DNA (disrupted) | note: PKA signaling pathway | PMID 21598922
- S143 phosphorylation: RISTRRSsYEDSSLP | function: molecular association, regulation | process: transcription, inhibited; signaling pathway regulation | other binding: DNA (disrupted) | note: PKA signaling pathway | PMID 21598922
- S167 phosphorylation: VLSRQITsPVSGING | function: molecular association, regulation | process: transcription, induced | protein binding: PC4 (induced) | PMID 16351573
- Y286 phosphorylation: LQIDDNEyAYLKAII | domain Hormone_recep | function: protein degradation; intracellular localization; phosphorylation | process: transcription, inhibited | note: reduced nuclear localization and protein stability; multistep phosphorylation by Src, phosphorylating Y23 first, which interacts with the Src SH2 domain, followed by phosphorylation of Y286, Y288 | PMID 22308320
- Y288 phosphorylation: IDDNEYAyLKAIIFF | domain Hormone_recep | function: protein degradation; intracellular localization; phosphorylation | process: transcription, inhibited | note: reduced nuclear localization and protein stability; multistep phosphorylation by Src, phosphorylating Y23 first, which interacts with the Src SH2 domain, followed by phosphorylation of Y286, Y288 | PMID 22308320
- S313 phosphorylation: GKIKRLRsQVQVSLE | domain Hormone_recep | function: protein degradation | process: transcription, inhibited | PMID 12740371; 28196117
- K458 acetylation: GAVATIVkPLSAIPQ | function: protein degradation | process: transcription, inhibited | PMID 21708125; 33636024
